Pathway figure: Schematic representation of the two triglyceride synthesis pathways using either MAG or G3P as the initial acyl acceptor
Paper: MOGAT2: A New Therapeutic Target for Metabolic Syndrome. Muhua Yang, et al. Diseases. 2015 Sep;3(3):176-192. PMC5548241, F1
Text mining of the figure suggests these Homo sapiens genes: DGAT1, REG3A, MGAT1, PPAT

Caption: Schematic representation of the two triglyceride synthesis pathways using either MAG or G3P as the initial acyl acceptor. The G3P pathway is dominant in liver, whereas MGAT mediated MAG to TAG conversion is predominant in the intestine.
